Organisms with evidence: Carthamus tinctorius, Phaseolus vulgaris, Pisum sativum, Triticum aestivum
Source: MetaCyc

Reactions in order:
1. coenzyme A + propanoate + ATP => propanoyl-CoA + diphosphate + AMP (EC 6.2.1.17)
   enzyme: propionyl-CoA synthetase [Escherichia coli], encoded by prpE (b0335); located in cytosol
   enzyme: propanoate:CoA ligase (AMP-forming) [Escherichia coli], encoded by acs (b4069); cofactors: Mg2+; located in cytosol
   enzyme: propanoate:CoA ligase (AMP-forming) [Cupriavidus necator], encoded by acsA (H16_A2525)
   enzyme: propionate-CoA ligase [Salmonella enterica], encoded by prpE (STM0371); activated by Mg2+ (allosteric); inhibited by adenosine 5'-propyl phosphate
2. propanoyl-CoA + an oxidized electron-transfer flavoprotein + H+ => acryloyl-CoA + a reduced electron-transfer flavoprotein (EC 1.3.8.1)
   no enzyme is linked to this step in the database
3. acryloyl-CoA + H2O <=> 3-hydroxypropanoyl-CoA (EC 4.2.1.116)
   enzyme: 3-hydroxypropionyl-CoA dehydratase, gene not recorded (protein propionyl-CoA synthase subunit)
   enzyme: D-specific acryloyl-CoA hydratase [Candida albicans SC5314], encoded by FOX2 (A0A1D8PJ13); located in peroxisome
   enzyme: 3-hydroxypropionyl-CoA dehydratase [Metallosphaera sedula], encoded by Msed_2001
   enzyme: 3-hydroxypropionyl-CoA dehydratase [Chloroflexus aurantiacus], encoded by pcs (Q8VRG6)
4. 3-hydroxypropanoyl-CoA + H2O => H+ + 3-hydroxypropanoate + coenzyme A (EC 3.1.2.4)
   enzyme: 3-hydroxypropanonyl-CoA hydrolase [Candida albicans SC5314], encoded by EHD3 (Q5AI24); located in mitochondrion
5. 3-hydroxypropanoate + NAD+ <=> 3-oxopropanoate + NADH + H+ (EC 1.1.1.59)
   enzyme: 3-hydroxypropionate dehydrogenase [Halomonas sp. HTNK1], encoded by dddA (C8YX89)
   enzyme: 3-hydroxypropanonate dehydrogenase [Candida albicans SC5314], encoded by HPD1 (A0A1D8PQ07); located in mitochondrion
   enzyme: 3-hydroxypropionate dehydrogenase [Ureibacillus massiliensis], encoded by pydE (A0A0A3J5T1)
6. L-alanine + 3-oxopropanoate <=> pyruvate + β-alanine (EC 2.6.1.18)
   enzyme: β-alanine transaminase, gene not recorded; cofactors: pyridoxal 5'-phosphate; inhibited by p-chloromercuribenzoate
   enzyme: β-alanine aminotransferase, gene not recorded

Genes (10): prpE, acs, acsA, FOX2, Msed_2001, pcs, EHD3, dddA, HPD1, pydE

This is the pathway β-alanine biosynthesis II

Identifier: PWY-3941
Synonyms: β-alanine biosynthesis II; β-alanine biosynthesis from proprionate
Pathway class: β Alanine Biosynthesis
Expected taxonomic range: Viridiplantae; Bacteria
Key reactions: beta-alanine transaminase
References: PMID 13905315

Summary:
General Background

The existence of a biosynthetic pathway from propionate leading to the formation of β-alanine has been shown to exist in bacteria and plants [PMID 13905315]. In several plants, the synthesis of β-alanine from propionate has been shown by radiotracer ([14C]-propionate) experiments [PMID 13905315]. The exact intermediate steps of the biosynthesis are uncertain and almost no enzyme information is available for this pathway at the time of this review.
